MNXR116974: RXN-11492.c

Reaction: sucrose + mediose = 2 raffinose
Mass and charge balanced.
Compounds:
- sucrose (MNXM1104180; chebi:17992), C12H22O11, charge 0, SMILES OC[C@H]1O[C@@](CO)(O[C@H]2O[C@H](CO)[C@@H](O)[C@H](O)[C@H]2O)[C@@H](O)[C@@H]1O
- mediose (MNXM19261; metacycM:CPD-12464), C24H42O21, charge 0, SMILES OC[C@H]1O[C@H](OC[C@H]2O[C@H](O[C@]3(CO)O[C@H](CO)[C@@H](O)[C@@H]3O)[C@H](O)[C@@H](O)[C@@H]2O[C@H]2O[C@H](CO)[C@H](O)[C@H](O)[C@H]2O)[C@H](O)[C@@H](O)[C@H]1O
- raffinose (MNXM1108339; chebi:16634), C18H32O16, charge 0, SMILES OC[C@H]1O[C@H](OC[C@H]2O[C@H](O[C@]3(CO)O[C@H](CO)[C@@H](O)[C@@H]3O)[C@H](O)[C@@H](O)[C@@H]2O)[C@H](O)[C@@H](O)[C@H]1O
EC numbers: 2.4.1

The same reaction in each source database:
- MetaCyc RXN-11492: 2 raffinose => mediose + sucrose
- ModelSEED rxn21871 (RXN-11492.c): 2 Melitose = Sucrose + mediose
